# Zanamivir Drug Metabolism Action Pathway (SMP0143007, PW144675)

Organism: Homo sapiens
Category: Metabolite Pathway / Drug Action

## Compounds and other labels in the diagram
Zanamivir